ST6GALNAC2 (ST6 (alpha-N-acetyl-neuraminyl-2,3-beta-galactosyl-1,3)-N-acetylgalactosaminide alpha-2,6-sialyltransferase 2)
Signalling relations curated in SPIKE. Organism: Homo sapiens.

Interacts with: SMAD3 (Y2H) [PMID 15231748]